Regulated entity: FGF14
Type: protein
Organism: Homo sapiens
Identifier: Q92915
Protein name: Fibroblast growth factor 14

Curated causal relations that act on it:
CSNK2A1 (Casein kinase II subunit alpha) up-regulates the activity of FGF14 by phosphorylation at Ser228 (PGVTPSKsTSASAIM), Ser230 (VTPSKSTsASAIMNG).
  Evidence (PMID 26917740; Homo sapiens, neuron): Bioluminescence-based screening of small molecule modulators of the FGF14:Nav1.6 complex identified 4,5,6,7 -: tetrabromobenzotriazole (TBB), a potent casein kinase 2 (CK2) inhibitor, as a strong suppressor of FGF14:Nav1.6 interaction. Inhibition of CK2 through TBB reduces the interaction of FGF14 with Nav1.6 and Nav1.2 channels. Mass spectrometry confirmed direct phosphorylation of FGF14 by CK2 at S228 and S230, and mutation to alanine at these sites modified FGF14 modulation of Nav1.6-mediated currents.

CSNK2A2 (Casein kinase II subunit alpha') up-regulates the activity of FGF14 by phosphorylation at Ser228 (PGVTPSKsTSASAIM), Ser230 (VTPSKSTsASAIMNG).
  Evidence (PMID 26917740; Homo sapiens, neuron): Bioluminescence-based screening of small molecule modulators of the FGF14:Nav1.6 complex identified 4,5,6,7 -: tetrabromobenzotriazole (TBB), a potent casein kinase 2 (CK2) inhibitor, as a strong suppressor of FGF14:Nav1.6 interaction. Inhibition of CK2 through TBB reduces the interaction of FGF14 with Nav1.6 and Nav1.2 channels. Mass spectrometry confirmed direct phosphorylation of FGF14 by CK2 at S228 and S230, and mutation to alanine at these sites modified FGF14 modulation of Nav1.6-mediated currents.

CSNK2A3 (Casein kinase II subunit alpha 3) up-regulates the activity of FGF14 by phosphorylation at Ser228 (PGVTPSKsTSASAIM), Ser230 (VTPSKSTsASAIMNG).
  Evidence (PMID 26917740; Homo sapiens, neuron): Bioluminescence-based screening of small molecule modulators of the FGF14:Nav1.6 complex identified 4,5,6,7 -: tetrabromobenzotriazole (TBB), a potent casein kinase 2 (CK2) inhibitor, as a strong suppressor of FGF14:Nav1.6 interaction. Inhibition of CK2 through TBB reduces the interaction of FGF14 with Nav1.6 and Nav1.2 channels. Mass spectrometry confirmed direct phosphorylation of FGF14 by CK2 at S228 and S230, and mutation to alanine at these sites modified FGF14 modulation of Nav1.6-mediated currents.

CSNK2B (Casein kinase II subunit beta) up-regulates the activity of FGF14 by phosphorylation at Ser228 (PGVTPSKsTSASAIM), Ser230 (VTPSKSTsASAIMNG).
  Evidence (PMID 26917740; Homo sapiens, neuron): Bioluminescence-based screening of small molecule modulators of the FGF14:Nav1.6 complex identified 4,5,6,7 -: tetrabromobenzotriazole (TBB), a potent casein kinase 2 (CK2) inhibitor, as a strong suppressor of FGF14:Nav1.6 interaction. Inhibition of CK2 through TBB reduces the interaction of FGF14 with Nav1.6 and Nav1.2 channels. Mass spectrometry confirmed direct phosphorylation of FGF14 by CK2 at S228 and S230, and mutation to alanine at these sites modified FGF14 modulation of Nav1.6-mediated currents.

GSK3B (Glycogen synthase kinase-3 beta) up-regulates the activity of FGF14 by phosphorylation at Ser226 (PKPGVTPsKSTSASA).
  Evidence (PMID 32599005; Homo sapiens, neuron): Our laboratory has also demonstrated that FGF14 is a key accessory protein that binds to the intracellular Nav1.6 C-terminal tail, and that GSK3β can phosphorylate FGF14 both in vitro and in vivo at S226 [20] in an experimental model of Alzheimer's disease

JAK2 (Tyrosine-protein kinase JAK2) up-regulates the activity of FGF14 by phosphorylation at Tyr158 (Y-->S).
  Evidence (PMID 32599005; Homo sapiens, neuron): JAK2 regulates Nav1.6 channel function via FGF14Y158 phosphorylation Patch-clamp electrophysiology revealed that through Y158, JAK2 controls FGF14-dependent modulation of Nav1.6 channels. In hippocampal CA1 pyramidal neurons, the JAK2 inhibitor Fedratinib reduced firing by a mechanism that is dependent upon expression of FGF14.